A drug

Properties:
- Formula: C7H3F12N3
- Exact mass: 357.0135
- Mol weight: 357.10

Efficacy:
- Sedative-hypnotic

The drug described above: Midaflur (USAN/INN)
KEGG drug D05027

Cross-references:
- CAS: 23757-42-8
- PubChem: 47206754
- LigandBox: D05027
- J-GLOBAL: J20.369F
